Organism: Proteus mirabilis (strain HI4320)

Sub-pathway: (R)-pantoate from 3-methyl-2-oxobutanoate
Step 1 of 2: 3-methyl-2-oxobutanoate hydroxymethyltransferase, gene panB (PMI0196), UniProt B4EUD3, EC 2.1.2.11
  (6R)-5,10-methylene-5,6,7,8-tetrahydrofolate + 3-methyl-2-oxobutanoate + H2O = 2-dehydropantoate + (6S)-5,6,7,8-tetrahydrofolate [RHEA:11824]
  Cofactors: Mg(2+)
  Location: Cytoplasm
  Function: Catalyzes the reversible reaction in which hydroxymethyl group from 5,10-methylenetetrahydrofolate is transferred onto alpha-ketoisovalerate to form ketopantoate.
  Evidence for the pathway: by sequence model

Sub-pathway: beta-alanine from L-aspartate
Step 1 of 1: Aspartate 1-decarboxylase, gene panD (PMI0194), UniProt B4EUD1, EC 4.1.1.11
  L-aspartate + H(+) = beta-alanine + CO2 [RHEA:19497]
  Cofactors: pyruvate
  Location: Cytoplasm
  Evidence for the pathway: by sequence model

Sub-pathway: (R)-pantothenate from (R)-pantoate and beta-alanine
Step 1 of 1: Pantothenate synthetase, gene panC (PMI0195), UniProt B4EUD2, EC 6.3.2.1
  (R)-pantoate + beta-alanine + ATP = (R)-pantothenate + AMP + diphosphate + H(+) [RHEA:10912]
  Location: Cytoplasm
  Evidence for the pathway: by sequence model

Pathway: (R)-pantothenate biosynthesis (cofactor biosynthesis) in Proteus mirabilis (strain HI4320).
